Category: Solute carrier family 6
Organism: Homo sapiens
Source: HGNC, mainclass

Members (19):
- SLC6A1, SLC6A11, SLC6A12, SLC6A13, SLC6A14, SLC6A15, SLC6A16, SLC6A17, SLC6A18, SLC6A19, SLC6A2, SLC6A20, SLC6A3, SLC6A4, SLC6A5, SLC6A6, SLC6A7, SLC6A8, SLC6A9